Curated chemical-gene interactions, Comparative Toxicogenomics Database
Organism: Mus musculus

Interactions in context:
- the compound inhibits the reaction [Lipopolysaccharides results in increased secretion of IL1B protein] (PMID 39142713)
- MAPK14 protein inhibits the reaction [the compound inhibits the reaction [Lipopolysaccharides results in increased expression of IL1B protein]] (PMID 39142713)
- [the compound affects the expression of USP7 protein] which results in decreased expression of MAPK14 protein (PMID 39142713)
- the compound inhibits the reaction [Lipopolysaccharides results in increased expression of MAPK14 mRNA] (PMID 39142713)
- the compound inhibits the reaction [Lipopolysaccharides results in increased expression of MAPK14 protein] (PMID 39142713)
- MAPK14 protein inhibits the reaction [the compound inhibits the reaction [Lipopolysaccharides results in decreased expression of SOD1 protein]] (PMID 39142713)
- MAPK14 protein inhibits the reaction [the compound inhibits the reaction [Lipopolysaccharides results in increased expression of TNF protein]] (PMID 39142713)
- USP7 protein inhibits the reaction [the compound inhibits the reaction [Lipopolysaccharides results in increased expression of MAPK14 protein]] (PMID 39142713)
- the compound inhibits the reaction [Lipopolysaccharides results in decreased expression of SOD1 protein] (PMID 39142713)
- the compound inhibits the reaction [Lipopolysaccharides results in increased secretion of TNF protein] (PMID 39142713)
- the compound inhibits the reaction [Lipopolysaccharides results in increased expression of USP7 protein] (PMID 39142713)

Effects on cell and tissue processes:
- the compound inhibits the reaction [Lipopolysaccharides results in increased negative regulation of cell population proliferation], in Lung, Cell Line, Transformed (PMID 39142713)
- MAPK14 protein inhibits the reaction [the compound inhibits the reaction [Lipopolysaccharides results in increased negative regulation of cell population proliferation]], in Lung, Cell Line, Transformed (PMID 39142713)
- the compound inhibits the reaction [Lipopolysaccharides results in increased negative regulation of inflammatory response], in Lung, Cell Line, Transformed (PMID 39142713)
- MAPK14 protein inhibits the reaction [the compound inhibits the reaction [Lipopolysaccharides results in increased negative regulation of inflammatory response]], in Lung, Cell Line, Transformed (PMID 39142713)
- the compound inhibits the reaction [Lipopolysaccharides results in increased positive regulation of apoptotic process], in Lung, Cell Line, Transformed (PMID 39142713)
- MAPK14 protein inhibits the reaction [the compound inhibits the reaction [Lipopolysaccharides results in increased positive regulation of apoptotic process]], in Lung, Cell Line, Transformed (PMID 39142713)
- the compound inhibits the reaction [Lipopolysaccharides results in increased positive regulation of macrophage activation], in Lung, RAW 264.7 Cells, Cell Line, Transformed (PMID 39142713)
- MAPK14 protein inhibits the reaction [the compound inhibits the reaction [Lipopolysaccharides results in increased positive regulation of macrophage activation]], in Lung, RAW 264.7 Cells, Cell Line, Transformed (PMID 39142713)
- the compound inhibits the reaction [Lipopolysaccharides results in increased positive regulation of reactive oxygen species biosynthetic process], in Lung, Cell Line, Transformed (PMID 39142713)

Compound: Esculin (MeSH D004929)
